grip2a (ZFIN:ZDB-GENE-081104-132)
GO-CAM causal activity model. Organism: Danio rerio.

Annotated activities:
- grip2a acts causally upstream of or within cytoskeleton organization [mutant phenotype: PMID 24967891]
- grip2a acts causally upstream of or within fin morphogenesis [mutant phenotype: PMID 20419147]
- grip2a acts causally upstream of or within primordial germ cell migration [mutant phenotype: PMID 24967891]